Organism: Yersinia pestis

Sub-pathway: AMP from IMP
Step 1 of 2: Adenylosuccinate synthetase, gene purA (YPO0378), UniProt Q8ZIV7, EC 6.3.4.4
  IMP + L-aspartate + GTP = N(6)-(1,2-dicarboxyethyl)-AMP + GDP + phosphate + 2 H(+) [RHEA:15753]
  Cofactors: Mg(2+)
  Location: Cytoplasm
  Function: Plays an important role in the de novo pathway of purine nucleotide biosynthesis. Catalyzes the first committed step in the biosynthesis of AMP from IMP.
  Evidence for the pathway: by sequence model

Pathway: AMP biosynthesis via de novo pathway (purine metabolism) in Yersinia pestis.
